Pathway figure: (a) Preparation pathway of CQD-Ce-RAW
Paper: Photothermal and Photodynamic Strategies for Diagnosis and Therapy of Alzheimer’s Disease by Modulating Amyloid-β Aggregation. Fengli Gao, et al. Biosensors (Basel). 2025 Aug;15(8). PMC12384399, F4

Caption: (A) (a) Preparation pathway of CQD-Ce-RAW. (b) Schematic illustration of the multi-pathway therapeutic mechanism of CQD-Ce-RAW in combination with PTT for AD. Reprinted with permission from ref. [55]. Copyright 2023 Elsevier B.V. (B) Schematic illustration of CQD-Ce-RBC synthesis and synergistic PTT for multi-targeting against AD. Reprinted with permission from ref. [56]. Copyright 2020 American Chemical Society
